OSTC: pathway-derived functional interactions
Reactome functional interaction network. Organism: Homo sapiens.

OSTC is functionally linked, without direction, to [same complex] DAD1, DDOST, OST4, RPN1, RPN2, STT3A, TMEM258.